Regulation of autophagy enabled by cln8 Drer
Organism: Danio rerio
Type: Gene Ontology causal activity model
Gene products: cln8

Activities:
1. activity of cln8 [mutant phenotype: PMID 38763444]
   is causally upstream of or within regulation of autophagy [mutant phenotype: PMID 38763444]

2. activity of cln8 [mutant phenotype: PMID 38763444]
   is causally upstream of or within action potential initiation [mutant phenotype: PMID 38763444]

3. activity of cln8 [mutant phenotype: PMID 38763444]
   is causally upstream of or within regulation of inflammatory response [mutant phenotype: PMID 38763444]